Fibrin (mesh)

Organism: Homo sapiens

Reactions it takes part in
Fibrin (loose) => Fibrin (mesh); catalysed by Coagulation factor XIIIa
Fibrin (mesh) => Fibrin degradation products; catalysed by Plasmin

Subunits
Fibrinogen alpha chain (FGA, UniProt P02671)
Fibrinogen beta chain (FGB, UniProt P02675)
Fibrinogen gamma chain (FGG, UniProt P02679). Fibrinogen has a double function:yielding monomers that polymerize into fibrin and acting as a cofactor in platelet aggregation